Pathway figure: Regulation of the Foxa and Foxo transcription factors through PI3-kinase signaling
Paper: Insulin's expanding control of forkheads. Michael P. Czech. Proc Natl Acad Sci U S A. 2003 Sep 30;100(20):11198-11200. PMC208733, F1
Candidate Homo sapiens genes, from OCR of the figure and alias matching: FOXA2, FOXO1, FOXO4, PGC, FOXA1, FOXA3

Caption: Regulation of the Foxa and Foxo transcription factors through PI3-kinase signaling. Protein kinases of the Akt/PKB and SGK families (for review, see ref. ) downstream of 3′ polyphosphoinositides generated by PI3-kinase mediate phosphorylation and cytoplasmic localization of Foxa2 and three Foxo isoforms. Thus, insulin, IGF-1, and other regulators of PI3-kinase attenuate transcriptional activity of these proteins. Foxa2 regulates gene expression in the context of Foxa1 and Foxa3 actions, which are not regulated by PI3-kinase. Overlapping but distinct specificities of the Foxa and Foxo proteins for promoter sequences provide a complex network of transcriptional signals that can finely modulate sets of genes (A, B, C, and D) in a metabolic or developmental pathway.
